Sec63 (MGI:MGI:2155302)
GO-CAM causal activity model. Organism: Mus musculus.

Annotated activities:
- Sec63 acts causally upstream of or within post-translational protein targeting to endoplasmic reticulum membrane [PMID 22375059]
- Sec63 acts causally upstream of or within liver development [PMID 21685914]
- Sec63 acts causally upstream of or within SRP-dependent cotranslational protein targeting to membrane [PMID 22375059]
Other statements:
- Sec63 (located in membrane) [PMID 22375059]